L-arabinose degradation via L-ribulose in Pectobacterium atrosepticum (strain SCRI 1043 / ATCC BAA-672) (Erwinia carotovora subsp. atroseptica)

Class: Carbohydrate degradation

Sub-pathway: D-xylulose 5-phosphate from L-arabinose (bacterial route)
Step 1 of 3: L-arabinose isomerase, gene araA (ECA2275), UniProt Q6D4W5, EC 5.3.1.4
  beta-L-arabinopyranose = L-ribulose [RHEA:14821]
  Cofactors: Mn(2+)
  Function: Catalyzes the conversion of L-arabinose to L-ribulose.
  Evidence for the pathway: by sequence model
Step 2 of 3: Ribulokinase, gene araB (ECA2274), UniProt Q6D4W6, EC 2.7.1.16
  D-ribulose + ATP = D-ribulose 5-phosphate + ADP + H(+) [RHEA:17601]
  L-ribulose + ATP = L-ribulose 5-phosphate + ADP + H(+) [RHEA:22072]
  Evidence for the pathway: by sequence model
